Curated chemical-gene interactions, Comparative Toxicogenomics Database
Organism: Homo sapiens

The compound results in increased expression of mRNA:
- PTGS2 (PMID 29155207)

Effects on cell and tissue processes:
- the compound results in increased apoptotic process, in Skin, Cell Line, Tumor (PMID 29155207)
- the compound results in decreased cell growth, in Skin, Cell Line, Tumor (PMID 29155207)
- the compound results in increased negative regulation of mitotic cell cycle, in Skin, Cell Line, Tumor (PMID 29155207)
- the compound results in increased reactive oxygen species biosynthetic process, in Skin, Cell Line, Tumor (PMID 29155207)

Compound: 1-(1-naphthyl)piperazine (MeSH C048241)
